N-(2-(4-bromocinnamylamino)ethyl)-5-isoquinolinesulfonamide
Chlorocebus aethiops, Comparative Toxicogenomics Database, MeSH C063509

Interactions in context:
- N-(2-(4-bromocinnamylamino)ethyl)-5-isoquinolinesulfonamide inhibits the reaction [Colforsin results in increased phosphorylation of CASK protein] (PMID 20067577)
